Text mining of the figure suggests these Homo sapiens genes: ESR1, ERAL1, TP53, TP63, TP73, PARN, ERG, UTS2R, SLC14A2

Caption: Proposed mechanism of ERα in PARN-mediated deadenylation. In the canonical signalling pathway, estrogen binds to ERα in the cytosol, leading to its dimerization, nuclear translocation and activation of transcription to regulate gene expression. More specifically, ERα can bind either directly to estrogen response elements (EREs) within the promoter region of its target genes to directly regulate transcription, or to co-factors, to indirectly regulate transcription of its targets. Here we show p53 as an example of a cofactor. We propose a novel transactivation-independent mechanism of ERα to regulate gene expression by activating PARN deadenylase. In ERα(+) breast cancer cells, ERα can form (a) complex(es) with 3’ processing factors, such as PARN and p53, and activate nuclear deadenylation of its mRNA targets. Alternatively, ERα might bind directly to the 3’UTR of these mRNA targets resulting in the recruitment of mRNA 3’ processing factors and activation of PARN deadenylase activity
Paper: Estrogen receptor alpha (ERα) regulates PARN-mediated nuclear deadenylation and gene expression in breast cancer cells. Sophia Varriano, et al. RNA Biol. 2024 Oct 11;21(1). PMC11487348, F4
Pathway figure: ERA in PARN-mediated deadenylation
